FKBP1A (FK506 binding protein 1A, 12kDa)
Signalling relations curated in SPIKE. Organism: Homo sapiens.

Interacts with: EPB41 (Y2H) [PMID 17145710, 17353931]; TGFBR1 (Y2H) [PMID 17145710]; TGFB1I1 (IP) [PMID 16713569]; FKBP4 (IP) [PMID 16189514]; DHFR (IP) [PMID 16189514]; MTOR (Y2H) [PMID 8662507, 10089303, 17145710]; RYR1 [PMID 11171121]; YY1 (IP) [PMID 16189514]; VHL (Y2H) [PMID 17145710]; PPP3R1 (IP) [PMID 16189514]; PPP3CA (IP) [PMID 16189514]